Organism: Homo sapiens

Subunits
CREB-binding protein (CREBBP, UniProt Q92793), EC 2.3.1.48. Acetylates histones, giving a specific tag for transcriptional activation. Also acetylates non-histone proteins, like NCOA3 and FOXO1. Binds specifically to phosphorylated CREB and enhances its transcriptional activity toward cAMP-responsive genes. Acts as a coactivator of ALX1 in the presence of EP300.
Signal transducer and activator of transcription 1-alpha/beta (STAT1, UniProt P42224). Signal transducer and transcription activator that mediates cellular responses to interferons (IFNs), cytokine KITLG/SCF and other cytokines and other growth factors. Following type I IFN (IFN-alpha and IFN-beta) binding to cell surface receptors, signaling via protein kinases leads to activation of Jak kinases (TYK2 and JAK1) and to tyrosine phosphorylation of STAT1 and STAT2. The phosphorylated STATs dimerize and associate with ISGF3G/IRF-9 to form a complex termed ISGF3 transcription factor, that enters the nucleus (PubMed:28753426). ISGF3 binds to the IFN stimulated response element (ISRE) to activate the transcription of IFN-stimulated genes (ISG), which drive the cell in an antiviral state. In response to type II IFN (IFN-gamma), STAT1 is tyrosine- and serine-phosphorylated (PubMed:26479788). It then forms a homodimer termed IFN-gamma-activated factor (GAF), migrates into the nucleus and binds to the IFN gamma activated sequence (GAS) to drive the expression of the target genes, inducing a cellular antiviral state. Becomes activated in response to KITLG/SCF and KIT signaling. May mediate cellular responses to activated FGFR1, FGFR2, FGFR3 and FGFR4.

Enzyme or complex: Stat1-alpha-dimer-CBP DNA-protein complex